MNXR178482: RXN0-6442.c

Reaction: diphosphate (MNXM11) + CPLX0-7849 (MNXM507170) + AMP (MNXM728294) = ATP (MNXM3) + 2,3-dihydroxybenzoate (MNXM455) + ENTB-CPLX (MNXM511771)
Not balanced or not checked.
Compounds:
- diphosphate (MNXM11; chebi:33019), HO7P2, charge -3, SMILES [H]OP(=O)([O-])OP(=O)([O-])[O-]
- CPLX0-7849 (MNXM507170; seedM:cpd29161)
- AMP (MNXM728294; chebi:456215), C10H12N5O7P, charge -2, SMILES NC1=NC=NC2=C1N=CN2[C@@H]1O[C@H](COP(=O)([O-])[O-])[C@@H](O)[C@H]1O
- ATP (MNXM3; chebi:30616), C10H12N5O13P3, charge -4, SMILES NC1=NC=NC2=C1N=CN2[C@@H]1O[C@H](COP(=O)([O-])OP(=O)([O-])OP(=O)([O-])[O-])[C@@H](O)[C@H]1O
- 2,3-dihydroxybenzoate (MNXM455; chebi:36654), C7H5O4, charge -1, SMILES O=C([O-])C1=C(O)C(O)=CC=C1
- ENTB-CPLX (MNXM511771; seedM:cpd26998)
EC numbers: 2.5.1.-

The same reaction in each source database:
- ModelSEED rxn28744 (RXN0-6442.c): ATP + 2,3-Dihydroxybenzoate + ENTB-CPLX = PPi + AMP + CPLX0-7849
